Retinoic acid receptor RXR-gamma (gene RXRG, UniProt Q0VC20, BMDBP01887)

Organism: Bos taurus
Type: enzyme
General function: Involved in steroid binding
Specific function: Receptor for retinoic acid. Retinoic acid receptors bind as heterodimers to their target response elements in response to their ligands, all-trans or 9-cis retinoic acid, and regulate gene expression in various biological processes. The RAR/RXR heterodimers bind to the retinoic acid response elements (RARE) composed of tandem 5'-AGGTCA-3' sites known as DR1-DR5. The high affinity ligand for RXRs is 9-cis retinoic acid (By similarity).

Associated metabolites:
Retinoic acid; 9-cis-Retinoic acid; Retinoyl b-glucuronide; 13-cis-Retinoic acid